Exendin-4 alleviates steatosis in an in vitro cell model by lowering FABP1 and FOXA1 expression via the Wnt/-catenin signaling pathway
Exendin-4 alleviates steatosis in an in vitro cell model by lowering FABP1 and FOXA1 expression via the Wnt/-catenin signaling pathway. Olfa Khalifa, et al. Sci Rep. 2022;12:2226. PMC8828858, F5

Proposed simplified signaling mechanism for Exendin-4-induced steatosis improvement. Exendin-4 action is mediated by directly binding to the Glucagon-Like Peptide-1 Receptor (GLP-1R) on the plasma membrane. The activation of the GLP-1R, which is coupled positively to the adenylyl cyclase (AC) system, stimulates AC and increases intracellular cAMP and activation of protein kinase A (PKA). The PKA phosphorylates and activates β-catenin, which is subsequently translocated to the nucleus. Nuclear β-catenin then binds to T-cell factor (Tcf) to form a bipartite transcription factor and facilitates the positive or negative modulation of the Tcf-dependent genes, leading, among other effects, to reduced expression of the transcription factor Forkhead Box A1 (FOXA1). The lower expression of FOXA1, one of the most effective activators of the human Fatty Acid Binding Protein 1 (FABP1), results in downregulation of FABP1, which leads to reduced uptake and transport of fatty acids and ultimately decreased steatosis.
